Glycan: (GalNAc)2 (GlcNAc)4 (LFuc)1 (Man)3
KEGG glycan G00947

Properties
- Mass: 1869.8
- Composition: (GalNAc)2 (GlcNAc)4 (LFuc)1 (Man)3
